# hsa-miR-4309

Organism: Mus musculus
Source: miRTarBase
Content: experimentally tested microRNA to target interactions; genes are those of the organism named

Weak evidence from HITS-CLIP聽, PMID 24038734 (1):
- Ang (angiogenin, ribonuclease, RNase A family, 5)
